Complex: CALCR-RAMP1 complex
Species: Homo sapiens
Database: CORUM
Description: Amylin is a 37-amino acid peptide hormone mainly produced in the pancreatic beta cells and cosecreted with insulin in response to ingested nutrients. The hormone has a well-established role as a satiety signal, an effect that is mediated via direct action on amylin receptors in specific areas of the brain. Amylin is also an efficacious inhibitor of gastric emptying, which further facilitates satiation, and may suppress glucagon secretion via central mechanisms. Amylin receptors are not selectively activated by amylin alone and interact indiscriminately with other hormones of similar structure (i.e., calcitonin, calcitonin gene-related peptide, and adrenomedullin (PMID: 33488526).
Synonyms: CTR-RAMP1 complex; Amylin receptor 1
Functions: cAMP biosynthetic process; G protein-coupled receptor signaling pathway; gastric emptying; glucagon secretion; amylin receptor 1 signaling pathway
Drugs: Salmon calcitonin is a dual amylin and calcitonin receptor agonist with effects related to activity at both receptors (PMID: 35353712). Pramlintide has pharmacological properties comparable to human amylin, but with enhanced stability (PMID: 33488526). The canonical calcitonin gene-related peptide (CGRP) receptor comprises the calcitonin receptor-like receptor and receptor activity-modifying protein 1 (RAMP1); the AMY1 receptor comprises the calcitonin receptor with RAMP1. Despite being designed to target the CGRP receptor, erenumab can antagonise the AMY1 receptor. Its ability to antagonise CGRP activity at both receptors may be useful in better understanding the clinical profile of erenumab (PMID: 37580864).
Cell line: HEK293 cells
Purification: confocal microscopy
Reference: PMID 12446722

Subunits (2):
- CALCR (calcitonin receptor): Calcitonin receptor
- RAMP1 (receptor activity modifying protein 1): Receptor activity-modifying protein 1
